MNXR149346: ATP:1D-myo-inositol-hexakisphosphate phosphotransferase

Reaction: 1D-myo-inositol hexakisphosphate (MNXM1364235) + ATP (MNXM3) = 1-diphospho-1D-myo-inositol 2,3,4,5,6-pentakisphosphate (MNXM1371917) + ADP (MNXM40333)
Mass and charge balanced.
Compounds:
- 1D-myo-inositol hexakisphosphate (MNXM1364235; chebi:58130), C6H6O24P6, charge -12, SMILES O=P([O-])([O-])O[C@H]1[C@H](OP(=O)([O-])[O-])[C@@H](OP(=O)([O-])[O-])[C@H](OP(=O)([O-])[O-])[C@@H](OP(=O)([O-])[O-])[C@H]1OP(=O)([O-])[O-]
- ATP (MNXM3; chebi:30616), C10H12N5O13P3, charge -4, SMILES NC1=NC=NC2=C1N=CN2[C@@H]1O[C@H](COP(=O)([O-])OP(=O)([O-])OP(=O)([O-])[O-])[C@@H](O)[C@H]1O
- 1-diphospho-1D-myo-inositol 2,3,4,5,6-pentakisphosphate (MNXM1371917; chebi:74946), C6H6O27P7, charge -13, SMILES O=P([O-])([O-])O[C@@H]1[C@@H](OP(=O)([O-])[O-])[C@@H](OP(=O)([O-])[O-])[C@@H](OP(=O)([O-])OP(=O)([O-])[O-])[C@H](OP(=O)([O-])[O-])[C@H]1OP(=O)([O-])[O-]
- ADP (MNXM40333; chebi:456216), C10H12N5O10P2, charge -3, SMILES NC1=NC=NC2=C1N=CN2[C@@H]1O[C@H](COP(=O)([O-])OP(=O)([O-])[O-])[C@@H](O)[C@H]1O
EC numbers: 2.7.4.21 (inositol-hexakisphosphate 5-kinase); 2.7.4.24 (diphosphoinositol-pentakisphosphate 1-kinase)

The same reaction in each source database:
- KEGG R05799 (ATP:1D-myo-inositol-hexakisphosphate phosphotransferase): ATP + Phytic acid <=> ADP + 1-Diphosinositol pentakisphosphate
- MetaCyc RXN-10972: ATP + phytate => ADP + 1D-myo-inositol 1-diphosphate 2,3,4,5,6-pentakisphosphate
- Rhea 37459: 1D-myo-inositol hexakisphosphate + ATP = 1-diphospho-1D-myo-inositol 2,3,4,5,6-pentakisphosphate + ADP
- SABIO-RK 5390: ATP + myo-Inositol hexakisphosphate = ADP + Diphospho-myo-inositol pentakisphosphate
- ModelSEED rxn04039 (ATP:1D-myo-inositol-hexakisphosphate phosphotransferase; R05799): ATP + H+ + Phytate = ADP + 1-Diphosinositol pentakisphosphate
